Pathway: UMP biosynthesis via de novo pathway
Organism: Campylobacter fetus subsp. fetus (strain 82-40)

Class: Pyrimidine metabolism

Sub-pathway: (S)-dihydroorotate from bicarbonate
Step 2 of 3: Aspartate carbamoyltransferase catalytic subunit, gene pyrB (CFF8240_1475), UniProt A0RQX6, EC 2.1.3.2
  carbamoyl phosphate + L-aspartate = N-carbamoyl-L-aspartate + phosphate + H(+) [RHEA:20013]
  Function: Catalyzes the condensation of carbamoyl phosphate and aspartate to form carbamoyl aspartate and inorganic phosphate, the committed step in the de novo pyrimidine nucleotide biosynthesis pathway.
  Evidence for the pathway: by sequence model

Sub-pathway: UMP from orotate
Step 1 of 2: Orotate phosphoribosyltransferase, gene pyrE (CFF8240_1780), UniProt A0RRR2, EC 2.4.2.10
  orotidine 5'-phosphate + diphosphate = orotate + 5-phospho-alpha-D-ribose 1-diphosphate [RHEA:10380]
  Cofactors: Mg(2+)
  Evidence for the pathway: by sequence model
Step 2 of 2: Orotidine 5'-phosphate decarboxylase, gene pyrF (CFF8240_1332), UniProt A0RQJ5, EC 4.1.1.23
  orotidine 5'-phosphate + H(+) = UMP + CO2 [RHEA:11596]
  Evidence for the pathway: by sequence model
